Kinetic measurements of one enzymatic reaction
Escherichia coli: aspartate 1-decarboxylase (EC 4.1.1.11), panD (P0A790). Source: Escherichia coli L-aspartate-alpha-decarboxylase: preprotein processing and observation of reaction intermediates by electrospray mass spectrometry (PMID 9169598).
  forward direction; cofactor Pyruvate; rate law Michaelis-Menten; recombinant; 25 °C; concentration(unknown compound) 0.022 mg/ml, Km(L-Aspartate) 0.000151 ± 1.6e-05 M, kcat 0.57 s^-1, concentration(L-Aspartate) 0 to 0.002 M
Escherichia coli: aspartate 1-decarboxylase (EC 4.1.1.11), panD (P0C7I4). Source: Purification and properties of L-Aspartate-alpha-decarboxylase, an enzyme that catalyzes the formation of beta-alanine in Escherichia coli (PMID 381298).
  forward direction; cofactor Pyruvate; rate law Michaelis-Menten; pH 7.5, 42 °C; concentration(L-Aspartate) 0 to 0.001 M, Km(L-Aspartate) 0.00016 M
  forward direction; rate law Michaelis-Menten; pH 7.5, 42 °C; Km(L-Aspartate) 0.0003 M, concentration(L-Aspartate) 0 to 0.001 M
  forward direction; inhibited by L-Glutamate; cofactor Pyruvate; rate law Competitive inhibition; pH 7.5, 42 °C; Ki(L-Glutamate) 0.00076 M
  forward direction; inhibited by Succinate; cofactor Pyruvate; rate law Competitive inhibition; pH 7.5, 42 °C; Ki(Succinate) 0.00073 M
  forward direction; inhibited by Oxaloacetate; cofactor Pyruvate; rate law Competitive inhibition; pH 7.5, 42 °C; Ki(Oxaloacetate) 0.00081 M
  forward direction; inhibited by L-Serine; cofactor Pyruvate; rate law Competitive inhibition; pH 7.5, 42 °C; Ki(L-Serine) 0.00073 M
  forward direction; inhibited by L-Cysteate; cofactor Pyruvate; rate law Competitive inhibition; pH 7.5, 42 °C; Ki(L-Cysteate) 8e-05 M
  forward direction; inhibited by 3-Hydroxyaspartic acid; cofactor Pyruvate; rate law Competitive inhibition; pH 7.5, 42 °C; Ki(3-Hydroxyaspartic acid) 0.00013 M
  forward direction; inhibited by D-Serine; cofactor Pyruvate; rate law Competitive inhibition; pH 7.5, 42 °C; Ki(D-Serine) 0.00016 M
Homo sapiens: aspartate 1-decarboxylase (EC 4.1.1.11), GADL1 (Q6ZQY3). Source: Role of glutamate decarboxylase-like protein 1 (GADL1) in taurine biosynthesis (PMID 23038267).
  forward direction; tissue liver; cofactor Pyridoxal phosphate; rate law Michaelis-Menten; recombinant; pH 7, 25 °C; Vmax 2.6e-05 ± 2e-06 mol s^-1 g^-1, Km(L-Aspartate) 0.00272 ± 0.00022 M, concentration(L-Aspartate) 0.0001 to 0.02 M, concentration(Pyridoxal phosphate) 4e-07 M, kcat 1.3 s^-1, concentration(unknown compound) 0.04 mg/ml, kcat/Km(L-Aspartate) 480 M^-1 s^-1

Reaction: L-Aspartate <-> CO2 + beta-Alanine (SABIO-RK)